nicotinamidase
Rhea reaction RHEA:14545

Enzyme classification: EC 3.5.1.19, nicotinamidase
Equation: nicotinamide + H2O = nicotinate + NH4(+)
Left side:
- nicotinamide: CHEBI:17154; formula C6H6N2O, charge 0; SMILES NC(=O)c1cccnc1
- H2O [water]: CHEBI:15377; formula H2O, charge 0; SMILES O
Right side:
- nicotinate: CHEBI:32544; formula C6H4NO2, charge -1; SMILES O=C([O-])c1cccnc1
- NH4(+) [ammonium]: CHEBI:28938; formula H4N, charge 1; SMILES [NH4+]
Reaction SMILES (left to right): NC(=O)C1=CC=CN=C1.[H]O[H]>>O=C([O-])C1=CC=CN=C1.[H][N+]([H])([H])[H]
Status: approved, chemically balanced.
Gene Ontology function: GO:0008936 nicotinamidase activity
Cross-references: EcoCyc NICOTINAMID-RXN; MetaCyc NICOTINAMID-RXN; KEGG R01268
Specific form of: a monocarboxylic acid amide + H2O = a monocarboxylate + NH4(+) (RHEA:12020)

Enzymes curated in Swiss-Prot (8 proteins, 6 organisms):
- Acinetobacter baylyi (strain ATCC 33305 / BD413 / ADP1): pncA, Nicotinamidase (Q6F6U3; physiological direction left-to-right; experimental; PMID:20926389)
- Arabidopsis thaliana (Mouse-ear cress): NIC1, Nicotinamidase 1 (Q8S8F9; experimental; PMID:17335512); NIC2, Nicotinamidase 2 (Q9FMX7; experimental; PMID:17587307); NIC3, Nicotinamidase 3 (Q9FMX8; experimental; PMID:17587307)
- Escherichia coli (strain K12): pncA, Nicotinamidase (P21369; experimental; PMID:4399474, PMID:8726014)
- Mycobacterium tuberculosis (strain ATCC 25618 / H37Rv): pncA, Nicotinamidase/pyrazinamidase (I6XD65; experimental; PMID:18201201)
- Saccharomyces cerevisiae (strain ATCC 204508 / S288c) (Baker's yeast): PNC1, Nicotinamidase (P53184; experimental; PMID:17382284)
- Schizosaccharomyces pombe (strain 972 / ATCC 24843) (Fission yeast): pnc1, Nicotinamidase (Q9USS0)

Literature: PMID:14285515, PMID:8726014, PMID:17382284, PMID:18201201, PMID:17335512, PMID:4399474, PMID:17587307
